MNXR197015: reaction in the MetaNetX namespace

Reaction: 6-[3-hydroxy-2-(3,5,7-trioxononanoyl)phenyl]-3,5-dioxohexanoate (MNXM1368581) + H(+) (MNXM1) = 12-Deoxyaklanonic acid (MNXM1372264) + 2 H2O (WATER)
Mass and charge balanced.
Compounds:
- 6-[3-hydroxy-2-(3,5,7-trioxononanoyl)phenyl]-3,5-dioxohexanoate (MNXM1368581; metacycM:CPD-19288), C21H21O9, charge -1, SMILES CCC(=O)CC(=O)CC(=O)CC(=O)C1=C(CC(=O)CC(=O)CC(=O)[O-])C=CC=C1O
- H(+) (MNXM1; mnx:PROTON), H, charge 1, SMILES [H+]
- 12-Deoxyaklanonic acid (MNXM1372264; chebi:31054), C21H18O7, charge 0, SMILES CCC(=O)CC(=O)C1=C(O)C2=C(C=C1CC(=O)O)CC1=CC=CC(O)=C1C2=O
- H2O (WATER; mnx:WATER), H2O, charge 0, SMILES [H]O[H]
EC numbers: 4.2.1

The same reaction in each source database:
- MetaCyc RXN-17998: 6-[3-hydroxy-2-(3,5,7-trioxononanoyl)phenyl]-3,5-dioxohexanoate => 12-deoxyaklanoate + 2 H2O
